Organism: Homo sapiens
Source: UniProt keyword, keyword

Members (13):
1. ABCB6, ACD, DCLRE1B, DKC1, ENOSF1, NHP2, NOP10, PARN, RTEL1, TERT, TINF2, TYMS, WRAP53

Category: Dyskeratosis congenita